Gene set enrichment analysis (GSEA) enrichment map
Transcriptional Expression in Human Periodontal Ligament Cells Subjected to Orthodontic Force: An RNA-Sequencing Study. Kyunam Kim, et al. J Clin Med. 2020 Feb;9(2):358. PMC7073659, F2

Gene set enrichment analysis (GSEA) enrichment map. The enriched gene sets in the periodontal ligament underlying mechanical stimulus are mostly related to the cell cycle pathway.
